5-methylcytosine + H2O + H(+) = thymine + NH4(+)
Rhea reaction RHEA:30759

Left side:
- 5-methylcytosine: CHEBI:27551; formula C5H7N3O, charge 0; SMILES Cc1c[nH]c(=O)nc1N
- H2O [water]: CHEBI:15377; formula H2O, charge 0; SMILES O
- H(+) [hydron]: CHEBI:15378; formula H, charge 1; SMILES [H+]
Right side:
- thymine: CHEBI:17821; formula C5H6N2O2, charge 0; SMILES Cc1c[nH]c(=O)[nH]c1=O
- NH4(+) [ammonium]: CHEBI:28938; formula H4N, charge 1; SMILES [NH4+]
Reaction SMILES (left to right): CC1=CNC(=O)N=C1N.[H]O[H].[H+]>>CC1=CNC(=O)NC1=O.[H][N+]([H])([H])[H]
Status: approved, chemically balanced.
Cross-references: KEGG R01411
